ORAI1 (Homo sapiens): relations recorded in Comparative Toxicogenomics Database
This database curates links between chemicals and genes. Its gene-to-gene pairs are inferred by rule, often only because both genes are linked to the same chemical, so the cited papers may not show a direct effect.

ORAI1 controls expression of CASP3 [PMID 32844545]; CDK6 [PMID 32844545]; MMP1 [PMID 32844545].
ORAI1 has its expression controlled by INS [PMID 28628672].
ORAI1 is affected by (-)-demecolcine [PMID 23649840]; 17beta-estradiol [PMID 22574217, 32844545]; 3-isobutyl-1-methyl-7H-xanthine [PMID 28628672]; FR900359 [PMID 37730182]; Resveratrol [PMID 23557933]; Vincristine [PMID 23649840]; all-trans-retinoic acid [PMID 33167477]; benzo[a]pyrene [PMID 27901495]; bisphenol A [PMID 31601247]; bisphenol F [PMID 28628672]; carbamazepine [PMID 25979313]; copper(II) sulfate [PMID 19549813]; dexamethasone [PMID 28628672]; ethanol [PMID 22119170, 26033013]; fulvestrant [PMID 31601247]; indometacin [PMID 28628672]; methylmercury chloride [PMID 28001369]; paracetamol [PMID 29067470, 33387578]; testosterone [PMID 33359661]; usnic acid [PMID 25870318]; valproic acid [PMID 29154799].
ORAI1 is in a complex with STIM1.